Reaction: L-proline (MNXM114) + L-lysine (MNXM1364268) + L-tryptophan (MNXM741553) = Prolyl-Tryptophanyl-Lysine (MNXM744862) + 2 H2O (WATER)
Mass and charge balanced.
Compounds:
- L-proline (MNXM114; chebi:60039), C5H9NO2, charge 0, SMILES O=C([O-])[C@@H]1CCC[NH2+]1
- L-lysine (MNXM1364268; chebi:32551), C6H15N2O2, charge 1, SMILES [NH3+]CCCC[C@H]([NH3+])C(=O)[O-]
- L-tryptophan (MNXM741553; chebi:57912), C11H12N2O2, charge 0, SMILES [NH3+][C@@H](CC1=CNC2=C1C=CC=C2)C(=O)[O-]
- Prolyl-Tryptophanyl-Lysine (MNXM744862; biggM:protrplys), C22H32N5O4, charge 1, SMILES [NH3+]CCCC[C@@H](NC(=O)[C@H](CC1=CNC2=C1C=CC=C2)NC(=O)C1CCCN1)C(=O)O
- H2O (WATER; mnx:WATER), H2O, charge 0, SMILES [H]O[H]

The same reaction in each source database:
- BiGG: L-Lysine + L-Proline + L-Tryptophan = 2 H2O H2O + Prolyl-Tryptophanyl-Lysine

Names: Metabolism (Formation/Degradation) of ProTrpLys

Source identifiers: BiGG PROTRPLYSr
MetaNetX MNXR162362
